Enzyme: PIKFYVE (phosphoinositide kinase, FYVE-type zinc finger containing)
Species: Homo sapiens
Database: iPTMnet

Substrates (phosphorylation sites) (1):
- PIKFYVE (phosphoinositide kinase, FYVE-type zinc finger containing): S1522 (UniProt); S1669 (UniProt); S1969 (UniProt); S2053 (UniProt); S23 (UniProt); S48 (UniProt); PMID 33098764, 23186163
